Exosc1 (MGI:MGI:1913833)
GO-CAM causal activity model. Organism: Mus musculus.

Annotated activities:
- Exosc1 acts causally upstream of or within RNA processing [GO_REF:0000008]
- Exosc1 has protein binding [PMID 21791617]
Other statements:
- Exosc1 (located in nucleolus) [GO_REF:0000008]
- Exosc1 (part of exosome (RNase complex)) [GO_REF:0000008]